Pathway figure: Key signaling pathways involved in T cell senescence within the tumor microenvironment
Paper: Senescent T Cells: The Silent Culprit in Acute Myeloid Leukemia Progression?. Xiaolan Zhang, et al. Int J Mol Sci. 2024 Dec;25(23). PMC11641610, F3
Text mining of the figure suggests these Homo sapiens genes: HLA-G, ZAP70, TERT, ATM, MTOR

Caption: Key signaling pathways involved in T cell senescence within the tumor microenvironment. In the immunosuppressive microenvironment formed by tumor cells, the MAPK signaling pathway of T cells is persistently activated by the continuous stimulation of tumor antigens and metabolic competition. Glucose deprivation results in the phosphorylation of P38, resulting in telomere shortening, DNA damage, and cell cycle arrest. Additionally, TCR signal transduction in senescent T cells is downregulated, leading to autophagy inactivation and further exacerbating mitochondrial dysfunction. Treg: regulatory T cell, IFN-γ: interferon-gamma, cAMP: cyclic adenosine monophosphate, ILT4: immunoglobulin-like transcript 4, HLA-G: Human leukocyte antigen-G, PKA: phosphorylase kinase A, CREB: cAMP response element-binding protein, ATM: ataxia-telangiectasia mutated, AMPK: adenosine 5′monophosphate-activated protein kinase, TERT: telomerase reverse transcriptase, ERK: extracellular signal-regulated protein kinase, STAT: signal transducer and activator of transcription, LCK: lymphocyte-specific protein tyrosine kinase, ZAP70: zeta-chain-associated protein kinase 70, ROS: reactive oxygen species, SASP: senescence-associated secretory phenotype, TCR: T cell receptor, AKT: protein kinase B, PI3K: phosphatidylinositide 3-kinase, mTOR: mammalian target of rapamycin, NKG2D: natural killer group 2 member D
